A KEGG ortholog group

Functional classification:
- KEGG Orthology (KO) > Brite Hierarchies > Protein families: genetic information processing > Chromosome and associated proteins
- Chromosome and associated proteins > Eukaryotic type > Histone modification proteins > HAT complexes > HBO1 complex

The ortholog described above: inhibitor of growth protein 4
KEGG ortholog K11346
Symbol: ING4

Genes in model organisms:
- Homo sapiens (human): ING4
- Mus musculus (house mouse): Ing4
- Rattus norvegicus (rat): Ing4
- Danio rerio (zebrafish): ing4

Cross-references:
- GO: 0035064

References:
- Doyon Y et al. ING tumor suppressor proteins are critical regulators of chromatin acetylation required for genome expression and perpetuation. Mol Cell 21:51-64 (2006) doi:10.1016/j.molcel.2005.12.007
